KCNRG (potassium channel regulator)
Signalling relations curated in SPIKE. Organism: Homo sapiens.

Interacts with: FXR2 (IP) [PMID 16189514, 16713569]; CCNK (IP) [PMID 16189514, 16713569]; KCNRG (Y2H) [PMID 16189514]; KCNRG (Y2H) [PMID 16189514]; DGCR6L (IP) [PMID 16189514]